MNXR174450: taipan activator

Reaction: a prothrombin (MNXM12792) = Thrombin (MNXM13038) + 2 Peptides (MNXM588971)
Not balanced or not checked.
Compounds:
- a prothrombin (MNXM12792; metacycM:Prothrombins), C4H4N2O2*4, charge 0, SMILES [*]N[C@@H]([*])C(=O)N[C@@H]([*])C([*])=O
- Thrombin (MNXM13038; chebi:9574)
- Peptides (MNXM588971; seedM:cpd27839), *, charge 0, SMILES [*]
EC numbers: 3.4.21.60 (scutelarin)

The same reaction in each source database:
- ModelSEED rxn18101 (taipan activator; 3.4.21.60-RXN.c; Oxyuranus scutellatus prothrombin-activating proteinase; scutelarin): Prothrombins = 2 Peptides + Thrombins
